Enzyme: phytanoyl-CoA dioxygenase
EC 1.14.11.18
Class: Oxidoreductases > Acting on paired donors, with incorporation or reduction of molecular oxygen > With 2-oxoglutarate as one donor, and incorporation of one atom of oxygen into each donor
Systematic name: phytanoyl-CoA, 2-oxoglutarate:oxygen oxidoreductase (2-hydroxylating)
Also called: phytanoyl-CoA hydroxylase

Reaction:
- phytanoyl-CoA + 2-oxoglutarate + O2 = 2-hydroxyphytanoyl-CoA + succinate + CO2

Reactions in KEGG:
- Phytanoyl-CoA + 2-Oxoglutarate + Oxygen <=> 2-Hydroxyphytanoyl-CoA + Succinate + CO2 (R05722)

Substrates:
- phytanoyl-CoA; 2-oxoglutarate; O2

Products:
- 2-hydroxyphytanoyl-CoA; succinate; CO2

Comment:
- Part of the peroxisomal phytanic acid alpha-oxidation pathway. Requires Fe2+ and ascorbate.

Orthologs:
- phytanoyl-CoA hydroxylase (PHYH, K00477): human PHYH; Arabidopsis PAHX

History:
- EC 1.14.11.18 created 2000

References:
- Jansen GA et al. Characterization of phytanoyl-Coenzyme A hydroxylase in human liver and activity measurements in patients with peroxisomal disorders. Clin Chim Acta 271:203-11 (1998) PMID:9565335
- Jansen GA et al. Phytanoyl-CoA hydroxylase is present in human liver, located in peroxisomes, and deficient in Zellweger syndrome: direct, unequivocal evidence for the new, revised pathway of phytanic acid alpha-oxidation in humans. Biochem Biophys Res Commun 229:205-10 (1996) PMID:8954107
- Jansen GA et al. Refsum disease is caused by mutations in the phytanoyl-CoA hydroxylase gene. Nat Genet 17:190-3 (1997) PMID:9326940
- Mihalik SJ et al. Phytanic acid alpha-oxidation in rat liver peroxisomes. Production of alpha-hydroxyphytanoyl-CoA and formate is enhanced by dioxygenase cofactors. Eur J Biochem 232:545-51 (1995) PMID:7556205
- Mihalik SJ et al. Identification of PAHX, a Refsum disease gene. Nat Genet 17:185-9 (1997) PMID:9326939
